# nac

Organism: Escherichia coli K-12 MG1655
Source: RegulonDB 14.5
Location: 2061016-2061933, reverse strand
Promoter sequences: the transcription start is the capital letter

Genes in order:
1. nac (b1988): DNA-binding transcriptional dual regulator Nac

Transcription units:
- nac, from promoter nacp (sigma54), start -45 from nac, sequence ttggttagcttgtacatcaacaccaaaataaaactggcaagcatcttgcaatctggttgtAagtaatggcggcacttgggc; repressed by FNR, [2Fe-2S] cluster, Nac. Strong evidence, PMID 9785451, 21272324, 34475859.
